(R)-3-Hydroxymyristic acid
KEGG compound C22001
Also called: (R)-3-Hydroxytetradecanoic acid

[Properties]
  Formula: C14H28O3
  Exact mass: 244.2038
  Mol weight: 244.3703

[Reactions]
  Lipid IVB + H2O <=> Deacyl-lipid IVB + (R)-3-Hydroxymyristic acid (R12198, EC 3.1.1.-)
  2,3,2'3'-Tetrakis(3-hydroxytetradecanoyl)-D-glucosaminyl-1,6-beta-D-glucosamine 1,4'-bisphosphate + H2O <=> Deacyl-lipid IVA + (R)-3-Hydroxymyristic acid (R12199, EC 3.1.1.-)

[Cross-references]
  CAS: 28715-21-1
  PubChem: 384585062
  PDB-CCD: FTT[PDBj]
